ADH7 (Homo sapiens): relations recorded in Comparative Toxicogenomics Database
Pathway Commons computed the links between genes from records about chemicals. Many just mean that two genes share a chemical or a treatment in the cited papers.

ADH7 controls consumption of ethanol [PMID 9982, 270680, 427099, 1755855, 1985938, 4504607 and 10 more]; ethylene glycol [PMID 21167143]; propan-2-ol [PMID 21167143].
ADH7 has its expression controlled by SOX2.
ADH7 is affected by Arsenic [PMID 32525701]; CGP 52608 [PMID 28238834]; Vitamin E [PMID 19244175]; benzo[a]pyrene [PMID 27901495]; cannabidiol [PMID 31518892]; cimetidine [PMID 23220590]; fomepizole [PMID 21167143]; paracetamol [PMID 26690555]; pentachlorophenol [PMID 19822198]; silicon dioxide [PMID 25351596, 32721576]; sodium arsenite [PMID 34032870].
ADH7 is in a complex with RORA.